Pathway: pentose phosphate pathway
Organism: Staphylococcus aureus (strain MSSA476)

Class: Carbohydrate degradation

Member: Transketolase, gene tkt (SAS1282), UniProt Q6G9L6, EC 2.2.1.1
  D-sedoheptulose 7-phosphate + D-glyceraldehyde 3-phosphate = aldehydo-D-ribose 5-phosphate + D-xylulose 5-phosphate [RHEA:10508]
  Cofactors: Mg(2+), Ca(2+), Mn(2+), Co(2+), thiamine diphosphate
  Evidence for the pathway: curator inference

Sub-pathway: D-ribose 5-phosphate from D-ribulose 5-phosphate (non-oxidative stage)
Step 1 of 1: Ribose-5-phosphate isomerase A, gene rpiA (SAS2228), UniProt Q6G6Y5, EC 5.3.1.6
  aldehydo-D-ribose 5-phosphate = D-ribulose 5-phosphate [RHEA:14657]
  Evidence for the pathway: by sequence model

Sub-pathway: D-ribulose 5-phosphate from D-glucose 6-phosphate (oxidative stage)
Step 3 of 3: 6-phosphogluconate dehydrogenase, decarboxylating, gene gnd (SAS1450), UniProt Q6G954, EC 1.1.1.44
  6-phospho-D-gluconate + NADP(+) = D-ribulose 5-phosphate + CO2 + NADPH [RHEA:10116]
  Evidence for the pathway: by similarity
